ZDB-PUB-190712-17 nedd8
GO-CAM causal activity model. Organism: Danio rerio.

Activities:
1. activity of nedd8 [mutant phenotype: PMID 31293590]
   is causally upstream of or within defense response to virus [mutant phenotype: PMID 31293590]

Gene products: nedd8